MNXR144756: Bilirubin beta-diglucuronide glucuronosohydrolase

Reaction: bilirubin IXalpha bis-beta-D-glucuronoside + Donor + 2 H2O = 2 D-glucuronate + D-Urobilinogen + Acceptor
Not balanced or not checked.
Compounds:
- bilirubin IXalpha bis-beta-D-glucuronoside (MNXM1104084; chebi:58471), C45H50N4O18, charge -2, SMILES C=CC1=C(C)/C(=C\C2=C(C)C(CCC(=O)O[C@@H]3O[C@H](C(=O)[O-])[C@@H](O)[C@H](O)[C@H]3O)=C(CC3=C(CCC(=O)O[C@@H]4O[C@H](C(=O)[O-])[C@@H](O)[C@H](O)[C@H]4O)C(C)=C(/C=C4/NC(=O)C(C)=C4C=C)N3)N2)NC1=O
- Donor (MNXM8562; seedM:cpd11850)
- H2O (WATER; mnx:WATER), H2O, charge 0, SMILES [H]O[H]
- D-glucuronate (MNXM1105765; chebi:58720), C6H9O7, charge -1, SMILES O=C([O-])[C@H]1OC(O)[C@H](O)[C@@H](O)[C@@H]1O
- D-Urobilinogen (MNXM3249; chebi:4260), C33H42N4O6, charge 0, SMILES C=CC1=C(C)C(CC2=C(C)C(CCC(=O)O)=C(CC3=C(CCC(=O)O)C(C)=C(CC4NC(=O)C(C)=C4CC)N3)N2)NC1=O
- Acceptor (MNXM8975; keggC:C00028)
EC numbers: 1.-.-.-; 3.2.1.31 (beta-glucuronidase)

The same reaction in each source database:
- ModelSEED rxn11641 (Bilirubin beta-diglucuronide glucuronosohydrolase): 2 H2O + 6 H+ + Bilirubin-bisglucuronoside + Donor = 2 Glucuronate + D-Urobilinogen + Oxidized donor
